MNXR199787: reaction in the MetaNetX namespace

Reaction: a holo-PCP domain within [AprK NRPS] (MNXM1562718) + apratoxin intermediate-[PCP domain within AprL NRPS] (MNXM1562723) + H(+) (MNXM1) = apratoxin intermediate-[PCP domain within AprK NRPS] (MNXM1562722) + L-prolyl-[PCP domain within AprLK NRPS] (MNXM1563065)
Mass and charge balanced.

The same reaction in each source database:
- MetaCyc RXN-23096: apratoxin intermediate-[PCP domain within AprK NRPS] + L-prolyl-[PCP domain within AprLK NRPS] => apratoxin intermediate-[PCP domain within AprL NRPS] + a holo-PCP domain within [AprK NRPS] + H+
